MNXR152820: Acyl-CoA dehydrogenase (dodecanoyl-CoA)

Reaction: dodecanoyl-CoA + NAD(+) = NADH + (2E)-dodecenoyl-CoA + H(+)
Mass and charge balanced.
Compounds:
- dodecanoyl-CoA (MNXM1092909; chebi:57375), C33H54N7O17P3S, charge -4, SMILES CCCCCCCCCCCC(=O)SCCNC(=O)CCNC(=O)[C@H](O)C(C)(C)COP(=O)([O-])OP(=O)([O-])OC[C@H]1O[C@@H](N2C=NC3=C2N=CN=C3N)[C@H](O)[C@@H]1OP(=O)([O-])[O-]
- NAD(+) (MNXM8; chebi:57540), C21H26N7O14P2, charge -1, SMILES NC(=O)C1=CC=C[N+]([C@@H]2O[C@H](COP(=O)([O-])OP(=O)([O-])OC[C@H]3O[C@@H](N4C=NC5=C4N=CN=C5N)[C@H](O)[C@@H]3O)[C@@H](O)[C@H]2O)=C1
- NADH (MNXM10; chebi:57945), C21H27N7O14P2, charge -2, SMILES NC(=O)C1=CN([C@@H]2O[C@H](COP(=O)([O-])OP(=O)([O-])OC[C@H]3O[C@@H](N4C=NC5=C4N=CN=C5N)[C@H](O)[C@@H]3O)[C@@H](O)[C@H]2O)C=CC1
- (2E)-dodecenoyl-CoA (MNXM1104661; chebi:57330), C33H52N7O17P3S, charge -4, SMILES CCCCCCCCC/C=C/C(=O)SCCNC(=O)CCNC(=O)[C@H](O)C(C)(C)COP(=O)([O-])OP(=O)([O-])OC[C@H]1O[C@@H](N2C=NC3=C2N=CN=C3N)[C@H](O)[C@@H]1OP(=O)([O-])[O-]
- H(+) (MNXM1; mnx:PROTON), H, charge 1, SMILES [H+]
EC numbers: 1.3.1.9 (enoyl-[acyl-carrier-protein] reductase (NADH))

The same reaction in each source database:
- BiGG ACOAD5 (Acyl-CoA dehydrogenase (dodecanoyl-CoA)): Trans-Dodec-2-enoyl-CoA + H+ + Nicotinamide adenine dinucleotide - reduced = Dodecanoyl-CoA (n-C12:0CoA) + Nicotinamide adenine dinucleotide
- Rhea 45408: (2E)-dodecenoyl-CoA + NADH + H(+) = dodecanoyl-CoA + NAD(+)
- SABIO-RK 7035: NADH + H+ + 2-trans-Dodecenoyl-CoA = NAD+ + Lauroyl-CoA
- ModelSEED rxn10013 (acyl-CoA dehydrogenase (dodecanoyl-CoA); ACOAD5): NAD + Lauroyl-CoA = NADH + H+ + (2E)-Dodecenoyl-CoA
- VMH ACOAD5rev: h + Nicotinamide adenine dinucleotide - reduced + trans-Dodec-2-enoyl-CoA => Nicotinamide adenine dinucleotide + Dodecanoyl-CoA (n-C12:0CoA)
